# D-Ribose
KEGG compound C21057
Also called: D-Ribopyranose

## Properties
Formula: C5H10O5
Exact mass: 150.0528
Mol weight: 150.13

## Comment
beta-D-Ribopyranose

## Cross-references
PubChem: 254816282
PDB-CCD: RIP[PDBj] YYM[PDBj]
